Organism: Vesicomyosocius okutanii subsp. Calyptogena okutanii (strain HA)

Sub-pathway: deamido-NAD(+) from nicotinate D-ribonucleotide
Step 1 of 1: Probable nicotinate-nucleotide adenylyltransferase, gene nadD (COSY_0307), UniProt A5CX85, EC 2.7.7.18
  nicotinate beta-D-ribonucleotide + ATP + H(+) = deamido-NAD(+) + diphosphate [RHEA:22860]
  Evidence for the pathway: by sequence model

Pathway: NAD(+) biosynthesis (cofactor biosynthesis) in Vesicomyosocius okutanii subsp. Calyptogena okutanii (strain HA).
